Glycan: nLc5Cer
KEGG glycan G00066
Also called: (Gal)2 (Glc)1 (GlcNAc)2 (Cer)1

Properties:
Mass: 892.8 (Cer)
Composition: (Gal)2 (Glc)1 (GlcNAc)2 (Cer)1

Pathways:
Glycosphingolipid biosynthesis - lacto and neolacto series (map00601)
Metabolic pathways (map01100)

Classification:
Lipids > SP  Sphingolipids > SP05 Neutral glycosphingolipids > SP0505 Galbeta1-4GlcNAcbeta1-3Galbeta1-4Glc- (Neolacto series)
Glycan epitopes [br08111.html]

Comment:
Same as: C04938
